Reaction: UDP + Anthocyanidin 3-O-beta-D-glucoside = UDP-alpha-D-glucose + an anthocyanidin
Mass and charge balanced.
Compounds:
- UDP (MNXM1102128; chebi:58223), C9H11N2O12P2, charge -3, SMILES O=C1C=CN([C@@H]2O[C@H](COP(=O)([O-])OP(=O)([O-])[O-])[C@@H](O)[C@H]2O)C(=O)N1
- Anthocyanidin 3-O-beta-D-glucoside (MNXM738239; seedM:cpd19166), C21H18O10*2, charge 0, SMILES [*]C1=CC(C2=C(O[C@@H]3O[C@H](CO)[C@@H](O)[C@H](O)[C@H]3O)C=C3C(=O)C=C(O)C=C3O2)=CC([*])=C1O
- UDP-alpha-D-glucose (MNXM1364019; chebi:58885), C15H22N2O17P2, charge -2, SMILES O=C1C=CN([C@@H]2O[C@H](COP(=O)([O-])OP(=O)([O-])O[C@H]3O[C@H](CO)[C@@H](O)[C@H](O)[C@H]3O)[C@@H](O)[C@H]2O)C(=O)N1
- an anthocyanidin (MNXM733640; chebi:143576), C15H7O5*2, charge -1, SMILES [*]C1=CC(C2=[O+]C3=C(C=C2[O-])C([O-])=CC(O)=C3)=CC([*])=C1O

The same reaction in each source database:
- ModelSEED: UDP-glucose + Anthocyanidin = UDP + Anthocyanidin 3-O-beta-D-glucoside

Names: UDPglucose:anthocyanidin 3-O-beta-D-glucosyltransferase

Source identifiers: ModelSEED rxn39423
MetaNetX MNXR182949
